RPS6KB1 (ribosomal protein S6 kinase B1)
Homo sapiens, iPTMnet

Substrates (phosphorylation sites) (28):
- HSPB1 (heat shock protein family B (small) member 1): S15 (SIGNOR); S78 (SIGNOR); S82 (SIGNOR); PMID 19593530
- TP53 (tumor protein p53): S392 (RLIMS-P); PMID 25429619
- TP63 (tumor protein p63): S477 (SIGNOR); S560 (SIGNOR); T491 (SIGNOR); PMID 18769144
- MXD1 (MAX dimerization protein 1): S145 (SIGNOR); PMID 18451027
- MTOR (mechanistic target of rapamycin kinase): S2448 (HPRD); S2448 (neXtProt); T2446 (neXtProt); T2446 (SIGNOR); S2448 (UniProt); T2446 (UniProt); PMID 10910062, 18691976, 19664994, 15905173
- EPRS1 (glutamyl-prolyl-tRNA synthetase 1): S999 (UniProt); PMID 19647514
- RPS6 (ribosomal protein S6): S235 (neXtProt); S236 (neXtProt); S240 (neXtProt); S244 (neXtProt); S247 (neXtProt); PMID 1737763
- FMR1 (fragile X messenger ribonucleoprotein 1): S500 (neXtProt); PMID 18474609
- LTC4S (leukotriene C4 synthase): S36 (RLIMS-P); S36 (UniProt); PMID 27365393
- GLI1 (GLI family zinc finger 1): S84 (SIGNOR); PMID 22439934
- DEPTOR (DEP domain containing MTOR interacting protein): S286 (SIGNOR); S287 (SIGNOR); S291 (SIGNOR); PMID 22017876
- EIF4B (eukaryotic translation initiation factor 4B): S422 (HPRD); S422 (neXtProt); S422 (SIGNOR); S422 (UniProt); PMID 16763566, 17924679, 18707149, 19651622, 19664995, 20068231, 15071500
- MAPT (microtubule associated protein tau): S214 (HPRD); S262 (HPRD); T212 (HPRD); PMID 16364302
- POLDIP3 (DNA polymerase delta interacting protein 3): S383 (neXtProt); S385 (neXtProt); S383 (SIGNOR); S385 (SIGNOR); S383 (UniProt); S385 (UniProt); PMID 15341740
- RICTOR (RPTOR independent companion of MTOR complex 2): T1135 (neXtProt); T1135 (SIGNOR); T1135 (UniProt); PMID 19720745, 19935711, 19995915
- ESR1 (estrogen receptor 1): S167 (neXtProt); S167 (SIGNOR); PMID 19112174, 19925796, 7838153
- PFKFB2 (6-phosphofructo-2-kinase/fructose-2,6-biphosphatase 2): S466 (SIGNOR); PMID 2846551, 9211863
- EEF2K (eukaryotic elongation factor 2 kinase): S366 (HPRD); S366 (neXtProt); S366 (SIGNOR); S366 (UniProt); PMID 11171059, 11500364, 14709557, 15024086
- NCBP1 (nuclear cap binding protein subunit 1): S22 (UniProt); S7 (UniProt); T21 (UniProt); PMID 10973943
- BACH2 (BACH transcriptional regulator 2): S521 (UniProt); PMID 17018862
- CCT2 (chaperonin containing TCP1 subunit 2): S260 (SIGNOR); PMID 19332537
- CAD (carbamoyl-phosphate synthetase 2, aspartate transcarbamylase, and dihydroorotase): S1859 (SIGNOR); S1859 (UniProt); PMID 23429703, 16964243
- GSK3B (glycogen synthase kinase 3 beta): S9 (neXtProt); PMID 8250835
- STK11 (serine/threonine kinase 11): S428 (HPRD); PMID 11297520, 11853558
- URI1 (URI1 prefoldin like chaperone): S372 (neXtProt); S372 (SIGNOR); S372 (UniProt); PMID 17936702
- BAD (BCL2 associated agonist of cell death): S99 (neXtProt); PMID 11493700
- IRS1 (insulin receptor substrate 1): S1101 (neXtProt); S270 (neXtProt); S307 (neXtProt); S636 (neXtProt); S307 (RLIMS-P); S270 (SIGNOR); S527 (SIGNOR); S1101 (UniProt); S270 (UniProt); S307 (UniProt); S312 (UniProt); S527 (UniProt); S636 (UniProt); PMID 18952604, 23565163, 9312143, 16914728, 15364919, 18498745, 17081983
- PDCD4 (programmed cell death 4): S67 (neXtProt); S67 (SIGNOR); S67 (UniProt); PMID 17053147, 18296647, 16357133
